MNXR132293: non-specific serine/threonine protein kinase

Reaction: Arg-Pro-Arg-Val-Ser-Ser-Phe + ATP = Arg-Pro-Arg-Val-Ser-Ser-phosphate-Phe + ADP
Not balanced or not checked.
Compounds:
- Arg-Pro-Arg-Val-Ser-Ser-Phe (MNXM167123; sabiorkM:29298)
- ATP (MNXM3; chebi:30616), C10H12N5O13P3, charge -4, SMILES NC1=NC=NC2=C1N=CN2[C@@H]1O[C@H](COP(=O)([O-])OP(=O)([O-])OP(=O)([O-])[O-])[C@@H](O)[C@H]1O
- Arg-Pro-Arg-Val-Ser-Ser-phosphate-Phe (MNXM167124; sabiorkM:29297)
- ADP (MNXM40333; chebi:456216), C10H12N5O10P2, charge -3, SMILES NC1=NC=NC2=C1N=CN2[C@@H]1O[C@H](COP(=O)([O-])OP(=O)([O-])[O-])[C@@H](O)[C@H]1O
EC numbers: 2.7.11.1 (non-specific serine/threonine protein kinase)

The same reaction in each source database:
- SABIO-RK 13742: ATP + Arg-Pro-Arg-Val-Ser-Ser-Phe = ADP + Arg-Pro-Arg-Val-Ser-Ser-phosphate-Phe
